2-chloro-5-nitrobenzanilide
Ursus maritimus, Comparative Toxicogenomics Database, MeSH C457499

Interactions in context:
- 2-chloro-5-nitrobenzanilide inhibits the reaction [Rosiglitazone results in increased activity of PPARG protein] (PMID 27602593)
